MNXR169287: reaction in the MetaNetX namespace

Reaction: AH2 (MNXM1105763) + (4Z,7Z,10Z,13Z,16Z,19Z)-docosahexaenoate (MNXM7161) + O2 (MNXM735438) = A (MNXM35) + 13-hydroxy-(4Z,7Z,10Z,14E,16Z,19Z)-docosahexaenoate (MNXM733678) + H2O (WATER)
Not balanced or not checked.
Compounds:
- AH2 (MNXM1105763; chebi:17499), H4*, charge 0, SMILES [H][*]([H])([H])[H]
- (4Z,7Z,10Z,13Z,16Z,19Z)-docosahexaenoate (MNXM7161; chebi:77016), C22H31O2, charge -1, SMILES CC/C=C\C/C=C\C/C=C\C/C=C\C/C=C\C/C=C\CCC(=O)[O-]
- O2 (MNXM735438; chebi:15379), O2, charge 0, SMILES O=O
- A (MNXM35; chebi:13193), H4*, charge 0, SMILES [H][*]([H])([H])[H]
- 13-hydroxy-(4Z,7Z,10Z,14E,16Z,19Z)-docosahexaenoate (MNXM733678; chebi:90815), C22H31O3, charge -1, SMILES CC/C=C\C/C=C\C=C\C(O)C/C=C\C/C=C\C/C=C\CCC(=O)[O-]
- H2O (WATER; mnx:WATER), H2O, charge 0, SMILES [H]O[H]

The same reaction in each source database:
- Rhea 48820: (4Z,7Z,10Z,13Z,16Z,19Z)-docosahexaenoate + AH2 + O2 = 13-hydroxy-(4Z,7Z,10Z,14E,16Z,19Z)-docosahexaenoate + A + H2O
